silicic acid (cpd46700) in ModelSEED biochemistry

formula H4O4Si, charge 0, mass 96.114; SMILES O[Si](O)(O)O; InChIKey RMAQACBXLXPBSY-UHFFFAOYSA-N

Synonyms: orthosilicic acid; silanetetrol; silicon tetrahydroxide; tetrahydroxidosilicon; tetrahydroxysilane

MetaCyc CPD-24359

Formed in:
- silicic acid [outside] <=> silicic acid [inside] (rxn58436)
- H+ [outside] + silicic acid [inside] <=> H+ [inside] + silicic acid [outside] (rxn58467)